Alcaligin biosynthesis: steps and enzymes across species

Class: Siderophore biosynthesis. Curated in 3 organisms.

Members:
- Alcaligin biosynthesis enzyme (EC 1.-.-.-), 3 proteins
